Drug: Motixafortide (USAN/INN)
KEGG drug D12281

## Properties
Formula: C97H144FN33O19S2
Exact mass: 2158.0742
Mol weight: 2159.52
Type: Modified peptide

## Efficacy
Antineoplastic

## Targets
CXCR4 (CD184)

## Pathways of the targets
Cytokine-cytokine receptor interaction (hsa04060)
Chemokine signaling pathway (hsa04062)
Pathways in cancer (hsa05200)

## Classification
Anatomical Therapeutic Chemical (ATC) classification > L ANTINEOPLASTIC AND IMMUNOMODULATING AGENTS > L03 IMMUNOSTIMULANTS > L03A IMMUNOSTIMULANTS > L03AX Other immunostimulants > L03AX23 Motixafortide
Target-based classification of drugs > Cytokines and receptors > Cytokine receptors > Chemokine receptors > CXCR4 (CD184)

## Comment
ATC code: L03AX23
Chemical structure group: DG03214
Product (DG03214): D12282<US>

## Cross-references
CAS: 664334-36-5
PubChem: 497620694
